ModelSEED biochemistry: compounds

9beta,11beta-Epoxy-17beta-hydroxy-17-methylandrost-4-en-3-one (cpd10886): formula C20H28O3, charge 0, mass 316.0; SMILES C[C@]1(O)CC[C@H]2[C@@H]3CC=C4CC(=O)CC[C@]4(C)[C@@]34O[C@H]4C[C@@]21C; InChIKey MZIPYGWBIRJHPU-NPBKEMFKSA-N; KEGG C15192
2-[3-Ethyl-5-(4-methoxyphenyl)-1H-pyrazol-4-yl]phenol (cpd10887): formula C18H18N2O2, charge 0, mass 294.0; SMILES CCc1[nH]nc(-c2ccc(OC)cc2)c1-c1ccccc1O; InChIKey ODGRMKHYFIFZML-UHFFFAOYSA-N; KEGG C15193
9(11)-Dehydroandrostenedione (cpd10888): formula C19H24O2, charge 0, mass 284.0; SMILES C[C@]12CCC(=O)C=C1CC[C@@H]1C2=CC[C@]2(C)C(=O)CC[C@@H]12; InChIKey HJTUINCBGMVXOB-LNMJFAINSA-N; synonyms Androsta-4,9(11)-diene-3,17-dione; KEGG C15194
LY 294002 (cpd10889): formula C19H17NO3, charge 0, mass 307.0; SMILES O=c1cc(N2CCOCC2)oc2c(-c3ccccc3)cccc12; InChIKey CZQHHVNHHHRRDU-UHFFFAOYSA-N; synonyms 2-(4-Morpholinyl)-8-phenyl-4H-1-benzopyran-4-one; KEGG C15195
3,4-Dihydro-8,9-dihydroxy-1(2H)-anthracenone (cpd10890): formula C14H12O3, charge 0, mass 228.0; SMILES O=C1CCCc2cc3cccc(O)c3c(O)c21; InChIKey IFADZYPDPVTFAT-UHFFFAOYSA-N; KEGG C15196
17beta-Pyrazol-3-ylandrost-5-en-3beta-ol (cpd10891): formula C22H32N2O, charge 0, mass 340.0; SMILES C[C@]12CC[C@H]3[C@@H](CC=C4C[C@@H](O)CC[C@@]43C)[C@@H]1CC[C@@H]2c1cc[nH]n1; InChIKey XUSSDKMAUSOQSK-SPHVDITISA-N; KEGG C15197
3-Ethyl-5alpha-androstane-3alpha,17beta-diol (cpd10892): formula C21H36O2, charge 0, mass 320.0; SMILES CC[C@@]1(O)CC[C@@]2(C)[C@@H](CC[C@@H]3[C@@H]2CC[C@]2(C)[C@@H](O)CC[C@@H]32)C1; InChIKey LLYZBWQKINZAKR-UAMJIQGISA-N; KEGG C15198
3-Ethynyl-5alpha-androstane-3beta,17beta-diol (cpd10893): formula C21H32O2, charge 0, mass 316.0; SMILES C#C[C@]1(O)CC[C@@]2(C)[C@@H](CC[C@@H]3[C@@H]2CC[C@]2(C)[C@@H](O)CC[C@@H]32)C1; InChIKey FOCZFVYLRBKYGM-QKSWPAOXSA-N; KEGG C15199
9beta,11beta-Epoxyandrost-4-ene-3,17-dione (cpd10894): formula C19H24O3, charge 0, mass 300.0; SMILES C[C@]12CCC(=O)C=C1CC[C@H]1[C@@H]3CCC(=O)[C@@]3(C)C[C@@H]3O[C@@]312; InChIKey RDZRMCWJXAYYAO-SMVSCOHQSA-N; KEGG C15200
5beta-Estrane-3alpha,17beta-diol (cpd10895): formula C18H30O2, charge 0, mass 278.0; SMILES C[C@]12CC[C@H]3[C@@H](CC[C@@H]4C[C@H](O)CC[C@@H]43)[C@@H]1CC[C@@H]2O; InChIKey QNKATSBSLLYTMH-QPZWGXJQSA-N; synonyms 19-Nor-5beta-androstane-3alpha,17beta-diol; KEGG C15201
6-Hydroxy-2'-methoxyflavone (cpd10897): formula C16H12O4, charge 0, mass 268.0; SMILES COc1ccccc1-c1cc(=O)c2cc(O)ccc2o1; InChIKey OOGPSPVFDWHSGX-UHFFFAOYSA-N; synonyms 6-Hydroxy-2-(2-methoxyphenyl)-4H-1-benzopyran-4-one; KEGG C15203
DIBP (cpd10899): formula C16H22O4, charge 0, mass 278.0; SMILES CC(C)COC(=O)c1ccccc1C(=O)OCC(C)C; InChIKey MGWAVDBGNNKXQV-UHFFFAOYSA-N; synonyms 1,2-benzenedicarboxylic acid bis(2-methylpropyl) ester; 1,2-benzenedicarboxylic acid di(2-methylpropyl) ester; Diisobutyl phthalate; bis(2-methylpropyl) phthalate; di(i-butyl)phthalate; diisobutyl phthalate; isobutyl phthalate; KEGG C15205; MetaCyc CPD-25688; reaction: H2O + DIBP => H+ + Isobutyl alcohol + monoisobutyl phthalate (rxn59131)
3,3-Bis(4-hydroxyphenyl)pentane (cpd10900): formula C17H20O2, charge 0, mass 256.0; SMILES CCC(CC)(c1ccc(O)cc1)c1ccc(O)cc1; InChIKey RKSBPFMNOJWYSB-UHFFFAOYSA-N; synonyms 4,4'-(1-Ethylpropane-1,1,-diyl)diphenol; KEGG C15206
Estradiol 3-glucuronide 17beta-sulfate (cpd10901): formula C24H30O11S, charge -2, mass 526.0; SMILES C[C@]12CC[C@@H]3c4ccc(O[C@@H]5O[C@H](C(=O)[O-])[C@@H](O)[C@H](O)[C@H]5O)cc4CC[C@H]3[C@@H]1CC[C@@H]2OS(=O)(=O)[O-]; InChIKey XZXBPAODZJETKT-QXYWQCSFSA-L; synonyms 17beta-Estradiol-3-(beta-D-glucuronide) 17-sulfate; 17beta-estradiol 3-O-(beta-D-glucuronate) 17-sulfate; KEGG C15207; ChEBI 178095; reaction: 3-phosphoadenylylsulfate + Estradiol 3-glucuronide 17beta-sulfate <=> Adenosine 3-5-bisphosphate + H+ + 17beta-estradiol 3-O-(3-sulfo-beta-D-glucuronate) 17-sulfate (rxn56570)
Bisphenol A propoxylate (cpd10902): formula C21H28O4, charge 0, mass 344.0; SMILES CC(O)COc1ccc(C(C)(C)c2ccc(OCC(C)O)cc2)cc1; InChIKey MIUUNYUUEFHIHM-UHFFFAOYSA-N; synonyms 2,2-Bis[4-(2-hydroxy-2-methylethoxy)phenyl]propane; Bisphenol A bis(2-hydroxypropyl) ether; KEGG C15208
Bisphenol A ethoxylate diacrylate (cpd10903): formula C25H28O6, charge 0, mass 424.0; SMILES C=CC(=O)OCCOc1ccc(C(C)(C)c2ccc(OCCOC(=O)C=C)cc2)cc1; InChIKey XWUNIDGEMNBBAQ-UHFFFAOYSA-N; KEGG C15209
1,1-Bis(4-hydroxyphenyl)propane (cpd10904): formula C15H16O2, charge 0, mass 228.0; SMILES CCC(c1ccc(O)cc1)c1ccc(O)cc1; InChIKey YKPAABNCNAGAAJ-UHFFFAOYSA-N; KEGG C15210
4,4-Bis(4-hydroxyphenyl)heptane (cpd10905): formula C19H24O2, charge 0, mass 284.0; SMILES CCCC(CCC)(c1ccc(O)cc1)c1ccc(O)cc1; InChIKey MLDIQALUMKMHCC-UHFFFAOYSA-N; KEGG C15211
2,2',5-Trichloro-4-hydroxybiphenyl (cpd10906): formula C12H7Cl3O, charge 0, mass 272.0; SMILES Oc1cc(Cl)c(-c2ccccc2Cl)cc1Cl; InChIKey BGKASHGJDDQEFI-UHFFFAOYSA-N; KEGG C15212
2,2',3',4,4',5,5'-Heptachloro-3-biphenylol (cpd10907): formula C12H2Cl7O, charge -1, mass 407.0; SMILES [O-]c1c(Cl)c(Cl)cc(-c2cc(Cl)c(Cl)c(Cl)c2Cl)c1Cl; InChIKey JCUBQOKFGUXHFL-UHFFFAOYSA-M; KEGG C15213
alpha-HCH (cpd10908): formula C6H6Cl6, charge 0, mass 288.0; SMILES Cl[C@H]1[C@H](Cl)[C@H](Cl)[C@@H](Cl)[C@H](Cl)[C@H]1Cl; InChIKey JLYXXMFPNIAWKQ-LKPKBOIGSA-N; synonyms 1alpha,2alpha,3beta,4alpha,5beta,6beta-Hexachlorocyclohexane; alpha-Hexachlorocyclohexane; alpha-Lindane; KEGG C15214
3-Hydroxyestra-1,3,5(10)-trien-16-one (cpd10909): formula C18H22O2, charge 0, mass 270.0; SMILES C[C@]12CC[C@@H]3c4ccc(O)cc4CC[C@H]3[C@@H]1CC(=O)C2; InChIKey VUQQUDLAAJRNMK-ZJPYXAASSA-N; KEGG C15215
3-Methoxyestriol (cpd10910): formula C19H26O3, charge 0, mass 302.0; SMILES COc1ccc2c(c1)CC[C@@H]1[C@@H]2CC[C@]2(C)[C@@H](O)[C@H](O)C[C@@H]12; InChIKey UHQGCIIQUZBJAE-QKDSSNGWSA-N; synonyms 3-Methoxyestra-1,3,5(10)-triene-16alpha,17beta-diol; Estriol 3-methyl ether; KEGG C15216
3-(p-Phenyl)-4-(p-tolyl)hexane (cpd10911): formula C19H24O, charge 0, mass 268.0; SMILES CCC(c1ccc(C)cc1)C(CC)c1ccc(O)cc1; InChIKey AUWUNEDFGHJFBH-UHFFFAOYSA-N; synonyms 4-[1-Ethyl-2-(4-methylphenyl)butyl]phenol; KEGG C15217
2,2',4,4'-Tetrahydroxybenzil (cpd10912): formula C14H9O6, charge -1, mass 274.0; SMILES O=C(C(=O)c1ccc(O)cc1O)c1ccc([O-])cc1O; InChIKey NGWYJYHAFLMHNW-UHFFFAOYSA-M; synonyms Bis(2,4-dihydroxyphenyl)ethanedione; KEGG C15218
2,6-Dimethylhexestrol (cpd10913): formula C20H26O2, charge 0, mass 298.0; SMILES CCC(c1ccc(O)cc1)C(CC)c1c(C)cc(O)cc1C; InChIKey UKIFASJPXHGWFX-UHFFFAOYSA-N; synonyms 4-[1-Ethyl-2-(4-hydroxyphenyl)butyl]-3,5-dimethylphenol; KEGG C15219
Diisononyl phthalate (cpd10915): formula C26H42O4, charge 0, mass 418.0; SMILES CC(C)CCCCCCOC(=O)c1ccccc1C(=O)OCCCCCCC(C)C; InChIKey HBGGXOJOCNVPFY-UHFFFAOYSA-N; KEGG C15221
3,6,4'-Trihydroxyflavone (cpd10916): formula C15H10O5, charge 0, mass 269.0; SMILES O=c1c(O)c(-c2ccc(O)cc2)oc2ccc(O)cc12; InChIKey QUPHEKFURGDWME-UHFFFAOYSA-N; synonyms 3,6-Dihydroxy-2-(4-hydroxyphenyl)-4H-1-benzopyran-4-one; KEGG C15222
Tributyltin chloride (cpd10918): formula C12H27ClSn, charge 0, mass 325.0; SMILES CCC[CH2][Sn]([Cl])([CH2]CCC)[CH2]CCC; InChIKey GCTFWCDSFPMHHS-UHFFFAOYSA-M; synonyms Tri-n-butylchlorotin; Tributylchlorostannane; KEGG C15224
Thallium chloride (cpd10919): formula ClTl, charge 0, mass 239.0; SMILES [Cl-].[TlH2+]; InChIKey GBECUEIQVRDUKB-UHFFFAOYSA-M; synonyms Thallous chloride; KEGG C15226
Potassium dichromate (cpd10920): formula Cr2K2O7, charge 0, mass 216.0; SMILES [K+].[K+].[O]=[Cr](=[O])([O-])[O][Cr](=[O])(=[O])[O-]; InChIKey KMUONIBRACKNSN-UHFFFAOYSA-N; KEGG C15227
17beta-Acetylestradiol (cpd10921): formula C20H26O3, charge 0, mass 314.0; SMILES CC(=O)O[C@H]1CC[C@H]2[C@@H]3CCc4cc(O)ccc4[C@H]3CC[C@]12C; InChIKey QAHOQNJVHDHYRN-SLHNCBLASA-N; synonyms Estra-1,3,5(10)-triene-3,17beta-diol 17-acetate; beta-Estradiol 17-acetate; KEGG C15228
Ziram (cpd10922): formula C6H12N2S4Zn, charge 0, mass 240.0; SMILES CN(C)C(=S)[S-].CN(C)C(=S)[S-].[Zn+2]; InChIKey DUBNHZYBDBBJHD-UHFFFAOYSA-L; KEGG C15229
IBP (cpd10923): formula C13H21O3PS, charge 0, mass 288.0; SMILES CC(C)OP(=O)(OC(C)C)SCc1ccccc1; InChIKey FCOAHACKGGIURQ-UHFFFAOYSA-N; synonyms Iprobenfos; Kitazin P; S-Benzyl O,O-diisopropyl phosphorothioate; KEGG C15230
Cadmium chloride (cpd10924): formula CdCl2, charge 0, mass 182.0; SMILES [Cd+2].[Cl-].[Cl-]; InChIKey YKYOUMDCQGMQQO-UHFFFAOYSA-L; synonyms cadmium dichloride; dichlorocadmium; KEGG C15233; MetaCyc CPD0-1355
Lead nitrate (cpd10925): formula N2O6Pb, charge 0, mass 207.0; SMILES O=[N+]([O-])[O-].O=[N+]([O-])[O-].[Pb+2]; InChIKey RLJMLMKIBZAXJO-UHFFFAOYSA-N; KEGG C15234
Trichlorostibine (cpd10926): formula Cl3Sb, charge 0, mass 227.0; SMILES [Cl][Sb]([Cl])[Cl]; InChIKey FAPDDOBMIUGHIN-UHFFFAOYSA-K; synonyms Antimony trichloride; Antimony(III) chloride; KEGG C15235
8-Hydroxy-2,3,4-trichlorodibenzofuran (cpd10927): formula C12H5Cl3O2, charge 0, mass 286.0; SMILES Oc1ccc2oc3c(Cl)c(Cl)c(Cl)cc3c2c1; InChIKey WRNMERBQJJGYCV-UHFFFAOYSA-N; KEGG C15236
8-Chloro-2-dibenzofuranol (cpd10928): formula C12H7ClO2, charge 0, mass 218.0; SMILES Oc1ccc2oc3ccc(Cl)cc3c2c1; InChIKey AQUURYCVTGVYBO-UHFFFAOYSA-N; synonyms 8-Hydroxy-2-chlorodibenzofuran; KEGG C15237
4,6,7-Trichloro-2-dibenzofuranol (cpd10929): formula C12H5Cl3O2, charge 0, mass 286.0; SMILES Oc1cc(Cl)c2oc3c(Cl)c(Cl)ccc3c2c1; InChIKey YLPGDDLRALHEGY-UHFFFAOYSA-N; synonyms 8-Hydroxy-3,4,6-trichlorodibenzofuran; KEGG C15238
6,7-Dichloro-2-dibenzofuranol (cpd10930): formula C12H6Cl2O2, charge 0, mass 252.0; SMILES Oc1ccc2oc3c(Cl)c(Cl)ccc3c2c1; InChIKey QEQWUOYIDHZUEL-UHFFFAOYSA-N; synonyms 8-Hydroxy-3,4-dichlorodibenzofuran; KEGG C15239
6,7-Dichloro-4-dibenzofuranol (cpd10931): formula C12H6Cl2O2, charge 0, mass 252.0; SMILES Oc1cccc2c1oc1c(Cl)c(Cl)ccc12; InChIKey DJNLKKVISQXLCZ-UHFFFAOYSA-N; synonyms 6-Hydroxy-3,4-dichlorodibenzofuran; KEGG C15240
7-Chloro-2-dibenzofuranol (cpd10932): formula C12H7ClO2, charge 0, mass 218.0; SMILES Oc1ccc2oc3cc(Cl)ccc3c2c1; InChIKey ZLLZJWZFKKBNDP-UHFFFAOYSA-N; synonyms 8-Hydroxy-3-chlorodibenzofuran; KEGG C15241
8-Chloro-2,7-dibenzofurandiol (cpd10933): formula C12H7ClO3, charge 0, mass 234.0; SMILES Oc1ccc2oc3cc(O)c(Cl)cc3c2c1; InChIKey IRPYRTZTPXYMQI-UHFFFAOYSA-N; synonyms 3,8-Dihydroxy-2-chlorodibenzofuran; KEGG C15242
2,8-Dichloro-3-dibenzofuranol (cpd10934): formula C12H6Cl2O2, charge 0, mass 252.0; SMILES Oc1cc2oc3ccc(Cl)cc3c2cc1Cl; InChIKey JJGRAQAFEHZQKC-UHFFFAOYSA-N; synonyms 3-Hydroxy-2,8-dichlorodibenzofuran; KEGG C15243
2,4,7,8,9-Pentachloro-3-dibenzofuranol (cpd10935): formula C12H2Cl5O2, charge -1, mass 353.0; SMILES [O-]c1c(Cl)cc2c(oc3cc(Cl)c(Cl)c(Cl)c32)c1Cl; InChIKey DLGPRCXDKCFDCG-UHFFFAOYSA-M; synonyms 7-Hydroxy-1,2,3,6,8-pentachlorodibenzofuran; KEGG C15244
6,7-Dichloro-3-dibenzofuranol (cpd10936): formula C12H6Cl2O2, charge 0, mass 252.0; SMILES Oc1ccc2c(c1)oc1c(Cl)c(Cl)ccc12; InChIKey KDDOMWMUWCVKBL-UHFFFAOYSA-N; synonyms 7-Hydroxy-3,4-dichlorodibenzofuran; KEGG C15245
6,7-Dichloro-1-dibenzofuranol (cpd10937): formula C12H6Cl2O2, charge 0, mass 252.0; SMILES Oc1cccc2oc3c(Cl)c(Cl)ccc3c12; InChIKey AXMITDHZDYKPEO-UHFFFAOYSA-N; synonyms 9-Hydroxy-3,4-dichlorodibenzofuran; KEGG C15246
4,8-Dichloro-1-dibenzofuranol (cpd10938): formula C12H6Cl2O2, charge 0, mass 252.0; SMILES Oc1ccc(Cl)c2oc3ccc(Cl)cc3c12; InChIKey OWUKZTGSLORTKY-UHFFFAOYSA-N; synonyms 9-Hydroxy-2,6-dichlorodibenzofuran; KEGG C15247
2',3,5,5'-Tetrachloro-4-biphenylol (cpd10939): formula C12H5Cl4O, charge -1, mass 305.0; SMILES [O-]c1c(Cl)cc(-c2cc(Cl)ccc2Cl)cc1Cl; InChIKey XKKCINSXSUTMIS-UHFFFAOYSA-M; synonyms 4-Hydroxy-2',3,5,5'-tetrachlorobiphenyl; KEGG C15248
2-(3,5-Dichlorophenylcarbamoyl)-1,2-dimethylcyclopropane-1- carboxylic acid (cpd10940): formula C13H12Cl2NO3, charge -1, mass 300.0; SMILES CC1(C(=O)[O-])CC1(C)C(=O)Nc1cc(Cl)cc(Cl)c1; InChIKey KIHJEJVWUXTXPZ-UHFFFAOYSA-M; synonyms 2-(3,5-Dichlorophenylcarbamoyl)-1,2-dimethylcyclopropane-1-carboxylic acid; KEGG C15249
Hydroxylinuron (cpd10941): formula C8H8Cl2N2O2, charge 0, mass 234.0; SMILES CN(O)C(=O)Nc1ccc(Cl)c(Cl)c1; InChIKey VRPNGDJYUJPTQH-UHFFFAOYSA-N; synonyms 3-(3,4-Dichlorophenyl)-1-hydroxy-1-methylurea; KEGG C15250